Automatic matches of the figure's words to Mus musculus gene names (unchecked): Oga, Ogt, oh, App

Caption: Role of distupted O-GlcNAcylation homeostasis in DS neuropathology. The hexosamine biosynthetic pathway (HBP) is a minor branch of the glycolitic pathway that results in the production of UDP-GlcNAc, the activated substrate for protein O-GlcNAcylation. As the HBP flux integrates molecules from carbohydrate (fructose-6-phosphate), amino acid (glutamine/glucosamine), neucleotide (UTP), and lipid (Acetyl-CoA) metabolism, the production of UDP-GlcNAc is considered a valuable intracellular sensor of cell metabolic status. An early upregulation of the insulin cascade (IR-IRS) is present in our DS murine model, which could reasonably imply an increase in glucose availability. In line with that, the HBP rate-limiting enzyme GFAT1 lack the inhibitory action of the metabolic-sensor kinase AMPK. Therefore, the altered OGT functionality and, mostly, aberrant increase of OGA-driven hydrolysis of O-GlcNAc seem to be the main cause for reduced protein O-GlcNAcylation in our DS model. The loss of protein O-GlcNAcylation is kown to give rise to an aberrant increase of protein phosphorylation, because of the mutual inverse relationship between these two modifications. This process aquires particular relevance when it comes to the post-transaltional modifications of proteins implicated in the DS neurodegenerative process. Indeed, the unbalanced O-GlcNAcylation/phosphorylation ratio of tau is known to promote its aggregated forms (NTFs, neurofibrillary tangles) while the aberrant increase of phosphorylated APP favors its amyloidogenic cleavage that results in the formation of β-CTF and thus, to β-amyloid accumulation. In this scenario, data collected on our model confirm the relevance of O-GlcNAcylation disruption in the appearance of AD-related hallmarks. Furthermore, TMG-mediated inhibition of OGA proved to restore protein O-GlcNAcylation and further exert its neuroprotective effects by boosting autophagic clearance of toxic aggregates and inducing the expression of proteins related to synaptic transmission
Paper: The Dysregulation of OGT/OGA Cycle Mediates Tau and APP Neuropathology in Down Syndrome. Ilaria Zuliani, et al. Neurotherapeutics. 2021 Jan;18(1):340-363. PMC8116370, F10
Pathway figure: Dysregulation of OGT/OGA Cycle Mediates Tau and APP Neuropathology in Down Syndrome
